Increase, DNA methyltransferase inhibition leads to Decrease, Global DNA methylation
Key event relationship 2101, AOP-Wiki
Upstream event: Increase, DNA methyltransferase inhibition
Downstream event: Decrease, Global DNA methylation

Part of:
- DNA methyltransferase inhibition leading to population decline (1) (AOP 336)
- DNA methyltransferase inhibition leading to population decline (2) (AOP 337)
- DNA methyltransferase inhibition leading to transgenerational effects (1) (AOP 340)
- DNA methyltransferase inhibition leading to transgenerational effects (2) (AOP 341)